A mathematical model

Compartments: default_compartment (size 1) 

Species
- CycCdk: initial 17.45; GO:0097125

Reactions
1. CycCdk synthesis: (nothing) => CycCdk
   rate = default_compartment * Function_for__J0(default_compartment, ks)
   NCIT:C61408
2. CycCdk degradation: CycCdk => (nothing)
   rate = default_compartment * Function_for__J1(APC, CycCdk, bdeg, default_compartment)

Rules and equations
- d(APC)/dt = 1 / epsilon * (CycCdk^n / ((K * Xi(APC, alpha, r))^n + CycCdk^n) - APC)

Functions
- Xi(x, alpha, r) = 1 + alpha * x * (x - 1) * (x - r)
- Function_for__J0(default_compartment, ks) = ks / default_compartment
- Function_for__J1(APC, CycCdk, bdeg, default_compartment) = bdeg * CycCdk * APC / default_compartment

Parameters
ks = 1.1; bdeg = 0.1; APC = 0.04; epsilon = 0.1; n = 15; K = 20; alpha = 4.16; r = 0.5

This is DeBoeck2021 - Modular approach to modeling the cell cycle, simple cell cycle model (BioModels BIOMD0000001079).

Publication: PMID 34379640, doi:10.1371/journal.pcbi.1009008
Annotated as: NCIT:C12508, GO:0007049, GO:0051301, NCIT:C19987

Models the production and degradation of cyclin B that drives the early embryonic cell cycle. Cyclin B is degraded by APC/C. The activity of APC/C is modeled not through biochemical interactions, but through a 'functional response curve'. This can be ultrasensitive (with the parameter alpha=0). in this case the system does not oscillate. Importantly the response can be made bistable and the form of the bistability can be easily prescribed. With a bistable response, the system oscillates.
The uploaded file corresponds to the model used for Figs.3H, I in the publication.